BCAA-dehydrogenase-2MP-DH-lipoyl (cpd22416) in ModelSEED biochemistry

formula C19H35N2O3R2S2, charge 1; SMILES *CC(=O)[C@H](CCCCNC(=O)CCCCC(S)CCSC(=O)C(C)C)[NH2+]*

Synonyms: an [apo BCAA dehydrogenase E2 protein] N6-S-[2-methylpropanoyl]dihydrolipoyl-L-lysine

MetaCyc BCAA-dehydrogenase-2MP-DH-lipoyl

Formed in:
- H+ + 3-Methyl-2-oxobutanoate + BCAA-dehydrogenase-lipoyl <=> CO2 + BCAA-dehydrogenase-2MP-DH-lipoyl (rxn17206, EC 1.2.4.4)
Consumed in:
- CoA + BCAA-dehydrogenase-2MP-DH-lipoyl <=> Isobutyryl-CoA + BCAA-dehydrogenase-DH-lipoyl (rxn17464, EC 2.3.1.168)